Reaction: cis-3-hydroxy-L-proline (MNXM1371802) = 1-pyrroline-2-carboxylate (MNXM957) + H2O (WATER)
Mass and charge balanced.
Compounds:
- cis-3-hydroxy-L-proline (MNXM1371802; chebi:60041), C5H9NO3, charge 0, SMILES O=C([O-])[C@H]1[NH2+]CC[C@H]1O
- 1-pyrroline-2-carboxylate (MNXM957; chebi:39785), C5H7NO2, charge 0, SMILES O=C([O-])C1=[NH+]CCC1
- H2O (WATER; mnx:WATER), H2O, charge 0, SMILES [H]O[H]

The same reaction in each source database:
- KEGG: cis-3-Hydroxy-L-proline <=> 1-Pyrroline-2-carboxylate + H2O
- MetaCyc: cis-3-hydroxy-L-proline => 1-pyrroline-2-carboxylate + H2O + H+
- Rhea: cis-3-hydroxy-L-proline = 1-pyrroline-2-carboxylate + H2O

Names: cis-3-hydroxy-L-proline hydro-lyase (1-pyrroline-2-carboxylate-forming); cis-L-3-hydroxyproline dehydratase
EC numbers: 4.2.1.171 (cis-L-3-hydroxyproline dehydratase)
Source identifiers: KEGG R11625, MetaCyc RXN-18503, Rhea 47624
MetaNetX MNXR197920
